Pathway figure: Schematic diagram illustrates the protective effect of LIPUS in AECS-induced skeletal muscle injuryLIPUS alleviates AECS-induced injury by suppressing ferroptosis
Paper: Low-intensity pulsed ultrasound mitigates acute extremity compartment syndrome by mediating ferroptosis suppression. Xiaobo Ren, et al. iScience. 2026 Apr 17;29(4). PMC13087725, F6
Text mining of the figure suggests these Homo sapiens genes: TF, SLC3A2, SLC7A11, GPX4, LPO

Caption: Schematic diagram illustrates the protective effect of LIPUS in AECS-induced skeletal muscle injuryLIPUS alleviates AECS-induced injury by suppressing ferroptosis. This anti-ferroptotic effect of LIPUS is mediated through the coordinated activation of the Nrf2/Gpx4 pathway and downregulation of p53. These actions collectively reduce oxidative stress and iron-dependent lipid peroxidation, thereby mitigating the accumulation of lipid ROS, which eventually triggers ferroptosis. Abbreviations: AECS, acute extremity compartment syndrome; Cys, cysteine; Glu, glutamate; Gpx4, glutathione peroxidase 4; LIPUS, low-intensity pulsed ultrasound; Nrf2, nuclear factor erythroid 2-related factor 2; p53, protein 53; ROS, reactive oxygen species; TF: transferrin; TFR1: transferrin receptor 1
